Pathway: phytoene biosynthesis
Organism: Nannizzia gypsea (strain ATCC MYA-4604 / CBS 118893) (Arthroderma gypseum)

Class: Carotenoid biosynthesis

Sub-pathway: all-trans-phytoene from geranylgeranyl diphosphate
Step 1 of 1: Bifunctional lycopene cyclase/phytoene synthase, gene MGYG_02096, UniProt E4UPP6, EC 5.5.1.19, 2.5.1.32
  all-trans-lycopene = gamma-carotene [RHEA:32219]
  gamma-carotene = all-trans-beta-carotene [RHEA:32239]
  2 (2E,6E,10E)-geranylgeranyl diphosphate => 15-cis-phytoene + 2 diphosphate [RHEA:34475]
  2 (2E,6E,10E)-geranylgeranyl diphosphate => (1R,2R,3R)-prephytoene diphosphate + diphosphate [RHEA:22296]
  (1R,2R,3R)-prephytoene diphosphate => 15-cis-phytoene + diphosphate [RHEA:34479]
  Location: Membrane; Multi-pass membrane protein
  Function: Bifunctional enzyme that catalyzes the reactions from geranylgeranyl diphosphate to phytoene (phytoene synthase) and lycopene to beta-carotene via the intermediate gamma-carotene (lycopene cyclase).
